Organism: Limosilactobacillus fermentum (strain NBRC 3956 / LMG 18251) (Lactobacillus fermentum)

Sub-pathway: (S)-dihydroorotate from bicarbonate
Step 1 of 3: Carbamoyl phosphate synthase large chain, gene carB (LAF_1202), UniProt B2GD06, EC 6.3.4.16, 6.3.5.5
  hydrogencarbonate + L-glutamine + 2 ATP + H2O = carbamoyl phosphate + L-glutamate + 2 ADP + phosphate + 2 H(+) [RHEA:18633]
  hydrogencarbonate + NH4(+) + 2 ATP = carbamoyl phosphate + 2 ADP + phosphate + 2 H(+) [RHEA:18029]
  Cofactors: Mg(2+), Mn(2+)
  Evidence for the pathway: by sequence model
Step 3 of 3: Dihydroorotase, gene pyrC (LAF_1204), UniProt B2GD08, EC 3.5.2.3
  (S)-dihydroorotate + H2O = N-carbamoyl-L-aspartate + H(+) [RHEA:24296]
  Cofactors: Zn(2+)
  Function: Catalyzes the reversible cyclization of carbamoyl aspartate to dihydroorotate.
  Evidence for the pathway: by sequence model

Pathway: UMP biosynthesis via de novo pathway (pyrimidine metabolism) in Limosilactobacillus fermentum (strain NBRC 3956 / LMG 18251) (Lactobacillus fermentum).
